Snx9 (MGI:MGI:1913866)
Organism: Mus musculus
Type: Gene Ontology causal activity model

Annotated activities:
- Snx9 acts causally upstream of or within intracellular protein transport [mutant phenotype: PMID 12917015]
- Snx9 has phosphatidylinositol binding [direct assay: PMID 12917015]
- Snx9 has protein binding; input Insr [physical interaction: PMID 12917015]
- Snx9 has protein binding; input Igf1r [physical interaction: PMID 12917015]
Other statements:
- Snx9 (located in cytoplasm) [direct assay: PMID 12917015]
- Snx9 (located in plasma membrane) [direct assay: PMID 12917015]